WJ1376-1
Homo sapiens, Comparative Toxicogenomics Database, MeSH C000588914

Interactions in context:
- WJ1376-1 inhibits the reaction [TGFB1 protein results in increased phosphorylation of AKT1 protein] (PMID 24727557)
- [WJ1376-1 co-treated with TGFB1 protein] results in increased expression of CDH1 mRNA (PMID 24727557)
- WJ1376-1 inhibits the reaction [TGFB1 protein results in decreased expression of CDH1 protein] (PMID 24727557)
- WJ1376-1 inhibits the reaction [TGFB1 protein results in increased expression of MMP9 mRNA] (PMID 24727557)
- WJ1376-1 inhibits the reaction [TGFB1 protein results in increased expression of MMP9 protein] (PMID 24727557)
- WJ1376-1 inhibits the reaction [TGFB1 protein results in increased activity of SMAD2 protein] (PMID 24727557)
- WJ1376-1 inhibits the reaction [TGFB1 protein results in increased phosphorylation of and affects the localization of SMAD2 protein] (PMID 24727557)
- WJ1376-1 inhibits the reaction [TGFB1 protein results in increased expression of SNAI1 mRNA] (PMID 24727557)
- WJ1376-1 inhibits the reaction [TGFB1 protein results in increased expression of SNAI1 protein] (PMID 24727557)
- WJ1376-1 inhibits the reaction [TGFB1 protein results in increased expression of VIM mRNA] (PMID 24727557)
- WJ1376-1 inhibits the reaction [TGFB1 protein results in increased expression of VIM protein] (PMID 24727557)
- WJ1376-1 inhibits the reaction [TGFB1 protein results in increased phosphorylation of TGFBR1 protein] (PMID 24727557)

Effects on cell and tissue processes:
- WJ1376-1 inhibits the reaction [TGFB1 protein results in increased cell migration], in HCT116 Cells (PMID 24727557)
- WJ1376-1 inhibits the reaction [TGFB1 protein results in increased cell migration], in Colon, Tumor Cells, Cultured (PMID 24727557)
- WJ1376-1 inhibits the reaction [TGFB1 results in increased cell population proliferation], in Colon, Cell Line, Tumor (PMID 24727557)
